Organism: Homo sapiens
Source: PhosphoSitePlus regulatory sites

Modified sites with a known effect (2):
- K319 ubiquitylation: ATQQTRWkKDLAEDE | function: protein degradation | PMID 36379255
- K320 ubiquitylation: TQQTRWKkDLAEDEE | function: protein degradation | PMID 36379255

Protein: IFNLR1 (interferon lambda receptor 1)
Protein type: Membrane protein, integral
UniProt: Q8IU57
